Organism: Saccharomyces cerevisiae S288C
EC: 3.1.2.4
Copies in the complex: 6

Function
Hydrolyzes 3-hydroxyisobutyryl-CoA (HIBYL-CoA), a saline catabolite. Has high activity toward isobutyryl-CoA. Could be an isobutyryl-CoA dehydrogenase that functions in valine catabolism. Also hydrolyzes 3-hydroxypropanoyl-CoA (By similarity). Has an indirect role in endocytic membrane trafficking. May have a function in protein biosynthesis in mitochondrial small ribosomal subunit.

Reactions catalysed
3-Hydroxyhexadecanoyl-CoA <=> (2E)-Hexadecenoyl-CoA + Water
3-Hydroxytetradecanoyl-CoA <=> (2E)-Tetradecenoyl-CoA + Water
3-Hydroxydecanoyl-CoA <=> (2E)-Decenoyl-CoA + Water
3-Hydroxyoctanoyl-CoA <=> (2E)-Octenoyl-CoA + Water
3-Hydroxyhexanoyl-CoA <=> (2E)-Hexenoyl-CoA + Water
3-Hydroxybutyryl-CoA <=> Crotonoyl-CoA + Water
3-Hydroxydodecanoyl-CoA => (2E)-Tetradecenoyl-CoA + Water
3-Hydroxydodecanoyl-CoA <=> (2E)-Dodecenoyl-CoA + Water

Enzyme or complex: Enoyl-CoA hydratase, mitochondrial (3-hydroxyisobutyryl-CoA hydrolase, mitochondrial, EHD3, UniProt P28817)